# ELOF1
Type: protein
Organism: Homo sapiens
Identifier: P60002
Protein name: Transcription elongation factor 1 homolog

Curated causal relations that act on it:
- SMURF1 (E3 ubiquitin-protein ligase SMURF1) acts, with unknown effect, on ELOF1 by ubiquitination.
  Evidence (PMID 20804422; in vitro): Recombinant proteins were used to profile substrate ubiquitination by the Smurf1 ubiquitin ligase on a global scale using protein microarrays. T Proteins ubiquitinated on the protein microarray were confirmed as potential substrates of the Smurf1 activity using an off chip in vitro ubiquitination assay.